botryodiplodin
Azumapecten farreri, Comparative Toxicogenomics Database, MeSH C006789

Effects on cell and tissue processes:
- [sodium arsenate affects heterocycle metabolic process] which results in decreased abundance of botryodiplodin, in Gills (PMID 36459772)
